Organism: Erwinia amylovora ATCC 49946
Source: RegPrecise 3
Regulator type: Transcription factor
Regulation mode: repressor
Size: 4 genes in 1 operons
Method: comparative genomics reconstruction; positions are relative to the first gene's start codon

Regulated operons:
- kguE-kguK-kguT-kguD. Site: CTTTGGAACCGGTTCCATCT at -48 (score 7.1). Genes: kguE (EAM_3438): Epimerase KguE; kguK (EAM_3439): 2-ketogluconate kinase (EC 2.7.1.13); kguT (EAM_3440): 2-ketogluconate transporter; kguD (EAM_3441): 2-ketogluconate 6-phosphate reductase (EC 1.1.1.43).

Regulon: PtxS regulon
Biological process: 2-ketogluconate utilization
Effector: 2-keto-D-gluconate
Regulator family: LacI
Regulator locus tag: EAM_3435
Regulog: PtxS - Enterobacteriales
